EC 3.4.21.37: leukocyte elastase (BRENDA) (part 2 of 12)
Reaction: Hydrolysis of proteins, including elastin. Preferential cleavage Val-/- > Ala-/-
Natural substrates and products in Homo sapiens: the enzyme may contribute to the intracellular degradation of phagocytized material, its release from activated polymorphonuclear leukocytes into extracellular spaces. The enzyme has been implicated in the pathogenesis of various diseases and is thought to be responsible for tissue damage [Pacholok 1995]; the enzyme may be involved in a number of important disease states. Including the pulmonary emphysema associated with a hereditary deficiency of alpha1-proteinase inhibitor [Barrett 1981]; elastase in contrast to human elastase, may play a minor role in mediating tissue damage and organ failure [Junger 1992]; catalyzes the inactivation of antithrombin by a specific and limited proteinolytic cleavage [Jordan 1989]; proteolysis of connective tissue by enzymes such as PMN-elastase is a crucial step during inflammation and metastasis [Becker 2003]; imbalance between elastase and its endogenous inhibitors may result in several pathophysiological states such as chronic obstructive pulmonary disease, asthma, emphysema, cystic fibrosis and chronic inflammatory diseases [Kapui 2003]; procarboxypeptidase R + H2O -> carboxypeptidase R + ? (generation of activated carboxypeptidase R from procarboxypeptidase R by elastase from activated neutrophils at the site of inflammation should contribute to the suppression of excessive inflammation and any abnormality in this mechanism can induce serious hyper-inflammation such as seen in multiple organ failure) [Kawamura 2002]; neutrophil elastase is a key component of the bodys inflammatory defenses, assisting the neutrophil in its migration to the site of inflammation and participating in the proteolytic degradation of invading microorganisms. In addition the enzyme is involved in tissue remodeling and wound healing. Under homeostatic conditions, the destructive effects of the enzyme are limited to the microenvironment immediately surrounding the neutrophil by endogenous proteinase inhibitors such as alpha1-proteinase inhibitor. As a consequence of chronic inflammation, however, the balance between the enzyme and alpha1-antitrypsin can be shifted in favor of the enzyme, resulting in uncontrolled tissue destruction. The enzyme has been implicated in the promotion or exacerbation of a number of diseases including pancreatitis acute respiratory distress syndrome, rheumatoid arthritis, atherosclerosis, pulmonary emphysema and cystic fibrosis [Edwards 1994]; protein C + H2O -> small peptides (the enzyme splits protein C in vitro and also in vivo degradation of protein C may take place) [Eckle 1991]
Natural substrates and products in Homo sapiens: Elastin + H2O -> ? (involved in lung defense against bacterial infection, due to the ability of the enzyme to cleave cell surface proteins, body cells might also be damaged; product: protein cleaved at at least one location) [Ying 1996, Doring 1986, Jones 2002, Poncz 1988, Potempa 1988, Uejima 1993, Rees 1997]; Elastin + H2O -> ? (involved in lung defense against bacterial infection, due to the ability of the enzyme to cleave cell surface proteins, body cells might also be damaged, involved in the etiology of emphysema, rheumatoid arthritis, psoriasis, and adult respiratory distress syndrome; product: protein cleaved at at least one location) [Nakao 1987]; Elastin + H2O -> ? (involved in lung defense against bacterial infection, due to the ability of the enzyme to cleave cell surface proteins, body cells also might be damaged, involved in the onset of emphysema and rheumatoid arthritis; product: protein cleaved at at least one location) [Redini 1988]; IgA + H2O -> ? (involved in the regulation of inflammation by a feedback mechanism, elastase treated IgA preparations are unable to induce oxidative burst of polymorphonuclear leukocytes; product: protein cleaved in the hinge region) [Doring 1986]; IgG + H2O -> ? (involved in the regulation of inflammation by a feedback mechanism, elastase treated IgG preparations are unable to induce oxidative burst of polymorphonuclear leukocytes; product: protein cleaved in the hinge region) [Doring 1986]; Elastin + H2O -> ? (involved in lung defense against bacterial infection, due to the ability of the enzyme to cleave cell surface proteins, body cells might also be damaged, involved in the onset of emphysema, acute respiratory distress syndrome, and rheumatoid arthritis; product: protein cleaved at at least one location) [Sommerhoff 1991]; release of leukocyte elastase and cathepsin G from neutrophils specifically down-regulates the responsiveness of neutrophils to C5a. Elastase and cathepsin play an important role in the down-regulation of acute inflammation [Tralau 2004]; mucin + H2O -> ? (proteolysis of mucin is suggested to be involved in cell damaging processes during chronic infection and inflammation of the respiratory tract) [Poncz 1988]; Elastin + H2O -> ? (involved in lung defense against bacterial infection, due to the ability of the enzyme to cleave cell surface proteins, body cells might also be damaged, enzyme is assumed to play a key role in the gradual decrease of lung function during cystic fibrosis; product: protein cleaved at at least one location) [Doring 1995]
Natural substrates and products in Homo sapiens: alpha1-PI + H2O -> ? (important antiprotease of the lung, enzyme reduces the lungs primary protection against proteolysis) [Rees 1997]; SLPI + H2O -> ? (important antiprotease of the lung, enzyme reduces the lungs primary protection against proteolysis) [Rees 1997]; neutrophil elastase induces MUC5AC mucin production in human airway epithelial cells via a cascade involving protein kinase C, reactive oxygen species, and TNF-alpha-converting enzyme [Shao 2005]; leukocyte elastase induces keratinocyte proliferation by epidermal growth factor receptor activation [Meyer-Hoffert 2004]; neutrophil elastase converts human immature dendritic cells into transforming growth factor-beta1-secreting cells and reduces allostimulatory ability, elastase induces IkappaBalpha degradation in dendritic cells, overview [Maffia 2007]; inflammatory lung secretions inhibit dendritic cell maturation and function via neutrophil elastase, neutrophil elastase downregulated the expression of CD40, CD80, and CD86, but of not major histocompatibility complex II, on dendritic cells and inhibited LPS-induced dendritic cell maturation, and the the antigen-presenting ability of muring dendritic cells, overview [Roghanian 2006]; annexin 1 + H2O -> ? (annexin 1 is externalized and truncated upon adhesion of polymorphonuclear leukocytes to endothelial cells, annexin 1 participates in regulating leukocyte emigration into inflamed tissue through N-terminal peptides generated at inflammatory sites, overview) [Rescher 2006]; Elastin + H2O -> ? (generation of soluble peptides by limited proteolysis, elastin-derived peptides play roles in cell migration, differentiation, proliferation, chemotaxis, tumor progression, and up-regulation of metalloproteinases, the sequence GXXPG is required within the enzyme to stimulate the cellular effects, overview) [Lombard 2006]; a massive release of PMN-elastase from neutrophils occurs during surgical procedures, effects on the enzyme of cholecystectomy via laparoscopic or open surgical operation of patients with gallbladder cholethiasis, overview [Schietroma 2007]; Antithrombin III + H2O -> ? (degradation) [Thusberg 2006]; Collagen + H2O -> ? (degradation) [Thusberg 2006]; Elastin + H2O -> ? (degradation) [Thusberg 2006]; Fibrin + H2O -> ? (degradation) [Thusberg 2006]; Fibrinogen + H2O -> ? (degradation) [Thusberg 2006]; the enzyme digests microbes after phagocytosis in polymorphonuclear neutrophil primary granules, which fuse with neutrophil phagolysosomes, and also acts extracellularly at sites of inflammation, overview, mutations in the human neutrophil elastase gene cause cyclic and congenital neutropenia leading to an immunodeficiency characterized by decreased or oscillating levels of neutrophils in the blood [Thusberg 2006]
Natural substrates and products in Homo sapiens: Proteoglycan + H2O -> ? (degradation) [Thusberg 2006]; neutrophil elastase, a component of the innate host defense system, is bactericidal for Gram-negative bacteria and degrades bacterial virulence factors, resistance of Pseudomonas aeruginosa to the bactericidal effect of neutrophil elastase, as well as this organisms ability to sense this enzymes presence and downregulate the synthesis of a pathogen-associated molecular pattern, may be the key factors in allowing Pseudomonas aeruginosa to colonize the lungs, overview [Sonawane 2006]; Elastin + H2O -> ? [Mehner 2008, Kelly 2008, Roghanian 2008, Dou 2010, Estacio 2011, Madoiwa 2011, Ungurs 2014, Popow-Stellmaszyk 2013, Lee 2013, Schmelzer 2012, Lee 2012, Gregory 2015, Pivetta 2014, Huang 2015, Avlonitis 2013, Feng 2013, Novovic 2013, Yang 2016]; coagulation factor V + H2O -> ? [Kelly 2008]; coagulation factor VIII + H2O -> ? [Kelly 2008]; coagulation factor XI + H2O -> ? [Kelly 2008]; coagulation factor XIII + H2O -> ? [Kelly 2008]; Collagen type I + H2O -> ? [Kelly 2008]; collagen type II + H2O -> ? [Kelly 2008]; Collagen type III + H2O -> ? [Kelly 2008]; collagen type IV + H2O -> ? [Kelly 2008]; collagenase + H2O -> ? [Kelly 2008]; complement factor C3 + H2O -> ? [Kelly 2008]; complement factor C5 + H2O -> ? [Kelly 2008]; complement receptor + H2O -> ? [Kelly 2008]; elafin + H2O -> ? [Kelly 2008]; Fibrinogen + H2O -> ? [Kelly 2008, Madoiwa 2011]; Fibronectin + H2O -> ? [Kelly 2008, Roghanian 2008, Guyot 2008]; Gelatinase + H2O -> ? [Kelly 2008]; gp120 protein + H2O -> ? [Kelly 2008]; immunoglobulin A + H2O -> ? [Kelly 2008]; immunoglobulin G + H2O -> ? [Kelly 2008]; immunoglobulin M + H2O -> ? [Kelly 2008]; intercellular adhesion molecule-1 + H2O -> ? [Kelly 2008]; interleukin-1 + H2O -> ? [Kelly 2008]; interleukin-2 + H2O -> ? [Kelly 2008]; interleukin-6 + H2O -> ? [Kelly 2008]; kininogen + H2O -> ? [Kelly 2008]; Laminin + H2O -> ? [Kelly 2008, Roghanian 2008]; lung surfactant + H2O -> ? [Kelly 2008]; plasminogen + H2O -> ? [Kelly 2008]; platelet IIb/IIIa receptor + H2O -> ? [Kelly 2008]; Proteoglycan + H2O -> ? [Kelly 2008]; thrombomodulin + H2O -> ? [Kelly 2008]; tissue inhibitor of metalloprotease + H2O -> ? [Kelly 2008]; tissue necrosis factor alpha + H2O -> ? [Kelly 2008]; human neutrophil elastase induces interleukin-8 release from HUVEC cells [Henriksen 2008]; plasminogen + H2O -> miniplasminogen + ? [Henriksen 2008]; plasminogen activator inhibitor type-1 + H2O -> ? [Henriksen 2008]
Natural substrates and products in Homo sapiens: Collagen + H2O -> ? [Roghanian 2008, Matsuoka 2008]; neutrophil elastase possesses potent microbicidal activity, and is speculated to assist with phagocytosis of pathogens by activated neutrophils, moreover, neutrophil elastase can indirectly help the host eradication of pathogens by upregulating the expression of potent antiprotease/antimicrobial agents such as elafin, secretory leukocyte protease inhibitor, and human beta defensin-2 [Roghanian 2008]; elafin + H2O -> ? (elafin is cleaved by its cognate enzyme neutrophil elastase, neutrophil elastase-mediated cleavage of elafin abolishes the capacity of the inhibitor to cross-link to fibronectin by transglutamination, neutrophil elastase-mediated cleavages of elafin at Val5-Lys-6 and Val9-Ser10 peptide bonds only occur with 2x excess of neutrophil elastase, a partial cleavage of the inhibitor is identified at the scissile peptide bond Ala24-Met25) [Guyot 2008]; IpaB protein + H2O -> ? (neutrophil elastase cleaves IpaB protein after alanine, valine, isoleucine, or threonine residues) [Averhoff 2008]; oxytalan fibre + H2O -> ? (the elastase degrades the interfibrillar substances in the periodontal ligament and exposed individual collagen fibrils but not the collagen fibers of the transverse sections of rat mandibular first molars) [Ujiie 2008]; neutrophil elastase reduces secretion of secretory leukoproteinase inhibitor by lung epithelial cells [Sullivan 2008]; leukocyte elastase induces binding activity of NF-kappaB to lung epithelial cells, and induces phosphorylation of p53 on Ser46 and alters its localization. And leukocyte elastase induces expression of PUMA, a p53-upregulated modulator of apoptosis [Suzuki 2009]; leukocyte elastase is an acid endonuclease [Lepretre 2009b]; neutrophil elastase does not cleave the N-terminal domains and does not disarm either PAR-1 or PAR-2 [Ewen 2010]; SP-D protein + H2O -> SP-D protein peptide fragments (no activity in healthy lungs, but in 50% of cystic fibrosis patient lungs; product: cleavage product identification by N-terminal sequencing, overview) [Duvoix 2010]; neutrophil elastase induces NF-kappaB activation by p65 in airway smooth muscle, which leads to induction of TGF-beta1. Neutrophil elastase suppresses NF-kappaB response gene IL-8/CXCL8 release and mRNA expression in airway smooth muscle cells at the transcription level mediated by induction of NF-kappaB repressing factor, NRF. In A549 and Beas-2B cells, neutrophil elastase only stimulates NF-kappaB activation by p65 and IL-8/CXCL8 induction, but not NRF, overview [Ho 2009]
Natural substrates and products in Homo sapiens: secretory leucoprotease inhibitor + H2O -> ? (i.e. SLPI, SLPI is cleaved and inactivated by neutrophil elastase in cystic fibrosis lungs) [Weldon 2009]; G-CSF receptor + H2O -> ? (neutrophil elastase proteolytically cleaves the G-CSF receptor, G-CSFR, a transmembrane protein, in its extracellular region on neutrophils and blocks G-CSFR-mediated granulopoiesis in vitro, and growth of neutrophils and monocytes, CFU-GM, overview) [Piper 2010]; corticosteroid-binding globulin + H2O -> ? (cleavage by neutrophil elastase destroys ligand binding capacity and supposedly liberates cortisol at sites of inflammation. Enzyme activity on wild-type and mutant CBG serpin recombinantly produced by 293-EBNA cells, overview. CBG mutant G335V is more sensitive for elastase cleavage, while CBG mutant T342A is more resistant to elastase cleavage) [Braun 2010]; neutrophil elastase interacts with phosphonoformate immunoassociated protein 5, i.e. PFAAP5 or N4BP2L2, with potential participation in a feedback circuit in which neutrophil elastase regulates its own transcription [Salipante 2009]; proteinase-activated receptor 2 N-terminus + H2O -> GPNSKGRSLIGRLDTPPPITGKGAPVEPGFSVDEFSAS + VLTGKLTTVFLP [Ramachandran 2011]; histone H1 + H2O -> ? [Papayannopoulos 2010]; histone H4 + H2O -> ? [Papayannopoulos 2010]; histone H3 is not degraded by neutrophil elastase [Papayannopoulos 2010]; Factor VIIIa + H2O -> ? (neutrophil elastase inactivates factor VIIIa. The enzyme proteolyses the heavy chain of factor VIIIa into two terminal products, A11-358 and A2375-708, by limited proteolysis at Val358, Val374, and Val708) [Nogami 2011]; Fibrin + H2O -> ? [Madoiwa 2011]; progranulin + H2O -> ? [Ungurs 2014]; tropoelastin + H2O -> ? [Schmelzer 2012]; EMILIN1 + H2O -> ? [Pivetta 2014]; the enzyme prefers L-Val in the P1 position but also cleaves substrates with L-Ile relatively efficiently and does not cleave after aromatic amino acids [Fu 2018]; the protease shows self-cleaving activity [Fu 2018]; methoxysuccinyl-Ala-Ala-Pro-Val-4-nitroanilide + H2O -> methoxysuccinyl-Ala-Ala-Pro-Val + 4-nitroanilide [Tan 2016]; interleukin-36 receptor antagonist + H2O -> activated interleukin-36 receptor antagonist V2 + ? (the enzyme cleaves 9 amino acids upstream of the A-X-D consensus of interleukin-36 receptor antagonist) [Macleod 2016]
Substrates and products in Homo sapiens: N-succinyl-Ala-Ala-Ala 4-nitroanilide + H2O -> N-succinyl-Ala-Ala-Ala + 4-nitroaniline [Heck 1985, Nakajima 1979, Dubin 1994]; 2-(chloroacetyl)-3-naphthoic acid o-toluidide + H2O -> ? [Starkey 1976]; azocasein + H2O -> ? [Starkey 1976]; benzyloxycarbonyl-L-Ala 2-naphthyl ester + H2O -> benzyloxycarbonyl-Ala + 2-naphthol [Starkey 1976]; Elastin + H2O -> ? [Starkey 1976, Ohlsson 1974, Barrett 1981, Ying 1996, Nakao 1987, Redini 1988, Doring 1986, Sommerhoff 1991, Jones 2002, Poncz 1988, Potempa 1988, Doring 1995, Uejima 1993, Rees 1997, Padron-Barthe 2008, Kaellquist 2008]; tert-butyloxycarbonyl-Ala-2-naphthyl ester + H2O -> tert-butyloxycarbonyl-Ala + 2-naphthol [Starkey 1976]; tert-butyloxycarbonyl-Ala-4-nitrophenyl ester + H2O -> tert-butyloxycarbonyl-Ala + 4-nitrophenol [Starkey 1976, Feinstein 1975, Barrett 1981, Dubin 1994]; acetyl-Ala-Ala-Ala-p-nitroanilide + H2O -> ? (weak) [Feinstein 1975]; acetyl-L-Phe-2-naphthyl ester + H2O -> acetyl-L-Phe + 2-naphthol [Feinstein 1975]; Fibrinogen + H2O -> ? [Ohlsson 1974]; acetyl-Ala-Ala-Pro-Val-4-nitroanilide + H2O -> ? [Nakajima 1979]; methoxysuccinyl-Ala-Ala-Pro-Met-4-nitroanilide + H2O -> ? [Nakajima 1979, Dubin 1994]; methoxysuccinyl-Ala-Ala-Pro-Val-4-nitroanilide + H2O -> ? [Nakajima 1979, Junger 1992, Dubin 1994, Stein 1987]; methoxysuccinyl-Ala-Ile-Pro-Met-4-nitroanilide + H2O -> ? [Nakajima 1979]; oxidized B chain of insulin + H2O -> ? (most susceptible bonds are Val12-Glu13, Val18-Cys(O3H)-19. Other bonds hydrolyzed are Ala14-Leu15, Ser9-His10 and Cys(O3H)7-Gly8) [Blow 1977]; Cartilage proteoglycan + H2O -> ? [Barrett 1981]; Collagen + H2O -> ? (type I, II, III, and IV) [Barrett 1981]; Fibronectin + H2O -> ? [Barrett 1981]; methoxysuccinyl-Ala-Ala-Pro-Val-4-methylcoumarin 7-amide + H2O -> methoxysuccinyl-Ala-Ala-Pro-Val + 7-amino-4-methylcoumarin [Barrett 1981, Macdonald 2002]; oxidized B chain of insulin + H2O -> ? [Barrett 1981, Junger 1992]; N-succinyl-Ala-Ala-Val 4-nitroanilide + H2O -> N-succinyl-Ala-Ala-Val + 4-nitroaniline [Dubin 1994]; oxidized B chain of insulin + H2O -> ? (initial cleavage sites for proteinase 2A and 2B are the Ala14-Leu15 and Val18-Cys19 bonds. Cleavage of the Val12-Glu13 bond is a secondary event resulting from the further cleavage of the primary peptide Phe1-Ala14) [Dubin 1994]; tert-butyloxycarbonyl-Val-4-nitrophenyl ester + H2O -> tert-butyloxycarbonyl-Val + 4-nitrophenol [Dubin 1994]; o-aminobenzoic acid-Ala-Pro-Glu-Glu-Ile-Met-Asp-Arg-Gln-N-(2,4-dinitrophenyl)ethylenediamine + H2O -> ? [Korkmaz 2002]

References:
[Heck 1985] Heck, L.W.; Darby, W.L.; Hunter, F.A.; Bhown, A.; Miller, E.J.; Bennett, J.C. Isolation, characterization, and amino-terminal amino acid sequence analysis of human neutrophil elastase from normal donors (1985), Anal. Biochem., 149, 153-162.
[Starkey 1976] Starkey, P.M.; Barrett, A.J. Human lysosomal elastase. Catalytic and immunological properties (1976), Biochem. J., 155, 265-271.
[Feinstein 1975] Feinstein, G.; Janoff, A. A rapid method of purification of human granulocyte cationic neutral proteases: purification and further characterization of human granulocyte elastase (1975), Biochim. Biophys. Acta, 403, 493-505.
[Ohlsson 1974] Ohlsson, K.; Olsson, I. The neutral proteases of human granulocytes. Isolation and partial characterization of granulocyte elastases (1974), Eur. J. Biochem., 42, 519-527.
[Nakajima 1979] Nakajima, K.; Powers, J.C.; Ashe, B.M.; Zimmerman, M. Mapping the extended substrate binding site of cathepsin G and human leukocyte elastase. Studies with peptide substrates related to the alpha 1-protease inhibitor reactive site (1979), J. Biol. Chem., 254, 4027-4032.
[Blow 1977] Blow, A.M.J. Action of human lysosomal elastase on the oxidized B chain of insulin (1977), Biochem. J., 161, 13-16.
[Pacholok 1995] Pacholok, S.G.; Davies, P.; Dorn, C.; Finke, P.; Hanlon, W.A.; Mumford, R.A.; Humes, J.L. Formation of polymorphonuclear leukocyte elastase:alpha1 proteinase inhibitor complex and Aalpha(1-21) fibrinopeptide in human blood stimulated with the calcium ionophore A23187. A model to characterize inhibitors of polymorphonuclear leukocyte elastase (1995), Biochem. Pharmacol., 49, 1513-1520.
[Barrett 1981] Barrett, A.J. Leukocyte elastase (1981), Methods Enzymol., 80, 581-588.
[Junger 1992] Junger, W.G.; Hallström, S.; Liu, F.C.; Redl, H.; Schlag, G. The enzymatic and release characteristics of sheep neutrophil elastase: a comparison with human neutrophil elastase (1992), Biol. Chem. Hoppe-Seyler, 373, 691-698.
[Dubin 1994] Dubin, A.; Potempa, J.; Travis, J. Structural and functional characterization of elastases from horse neutrophils (1994), Biochem. J., 300, 401-406.
[Korkmaz 2002] Korkmaz, B.; Attucci, S.; Hazouard, E.; Ferrandiere, M.; Jourdan, M.L.; Brillard-Bourdet, M.; Juliano, L.; Gauthier, F. Discriminating between the activities of human neutrophil elastase and proteinase 3 using serpin-derived fluorogenic substrates (2002), J. Biol. Chem., 277, 39074-39081.
[Jordan 1989] Jordan, R.E.; Nelson, R.M.; Kilpatrick, J.; Newgren, J.O.; Esmon, P.C.; Fournel, M.A. Inactivation of human antithrombin by neutrophil elastase. Kinetics of the heparin-dependent reaction (1989), J. Biol. Chem., 264, 10493-10500.
[Becker 2003] Becker, M.; Franz, G.; Alban, S. Inhibition of PMN-elastase activity by semisynthetic glucan sulfates (2003), Thromb. Haemost., 89, 915-925.
[Macdonald 2002] Macdonald, S.J.; Dowle, M.D.; Harrison, L.A.; Clarke, G.D.; Inglis, G.G.; Johnson, M.R.; Shah, P.; Smith, R.A.; Amour, A.; Fleetwood, G.; Humphreys, D.C.; Molloy, C.R.; Dixon, M.; Godward, R.E.; Wonacott, A.J.; Singh, O.M.; Hodgson, S.T.; Hardy, G.W. Discovery of further pyrrolidine trans-lactams as inhibitors of human neutrophil elastase (HNE) with potential as development candidates and the crystal structure of HNE complexed with an inhibitor (GW475151) (2002), J. Med. Chem., 45, 3878-3890.
[Kapui 2003] Kapui, Z.; Varga, M.; Urban-Szabo, K.; Mikus, E.; Szabo, T.; Szeredi, J.; Batori, S.; Finance, O.; Aranyi, P. Biochemical and pharmacological characterization of 2-(9-(2-piperidinoethoxy)-4-oxo-4H-pyrido[1,2-a]pyrimidin-2-yloxymethyl)-4 -(1-methylethyl)-6-methoxy-1,2-benzisothiazol-3(2H)-one-1,1-dioxide (SSR69071), a novel, orally active elastase inhibitor (2003), J. Pharmacol. Exp. Ther., 305, 451-459.
[Kawamura 2002] Kawamura, T.; Okada, N.; Okada, H. Elastase from activated human neutrophils activates procarboxypeptidase R (2002), Microbiol. Immunol., 46, 225-230.
[Edwards 1994] Edwards, P.D.; Bernstein, P.R. Synthetic inhibitors of elastase (1994), Med. Res. Rev., 14, 127-194.
[Eckle 1991] Eckle, I.; Seitz, R.; Egbring, R.; Kolb, G.; Havemann, K. Protein C degradation in vitro by neutrophil elastase (1991), Biol. Chem. Hoppe-Seyler, 372, 1007-1013.
[Stein 1987] Stein, R.L.; Strimpler, A.M.; Hori, H.; Powers, J.C. Catalysis by human leukocyte elastase: mechanistic insights into specificity requirements (1987), Biochemistry, 26, 1301-1305.
[Ying 1996] Ying, Q.L.; Kemme, M.; Simon, S.R. Alginate, the slime exopolysaccharide of Pseudomonas aeruginosa, binds human leukocyte elastase, retards inhibition by alpha 1-proteinase inhibitor, and accelerates inhibition by secretory leukoprotease inhibitor (1996), Am. J. Respir. Cell Mol. Biol., 15, 283-291.
[Nakao 1987] Nakao, A.; Partis, R.A.; Jung, G.P.; Mueller, R.A. SC-39026, a specific human neutrophil elastase inhibitor (1987), Biochem. Biophys. Res. Commun., 147, 666-674.
[Redini 1988] Redini, F.; Tixier, J.M.; Petitou, M.; Choay, J.; Robert, L.; Hornebeck, W. Inhibition of leucocyte elastase by heparin and its derivatives (1988), Biochem. J., 252, 515-519.
[Doring 1986] Doring, G.; Goldstein, W.; Botzenhart, K.; Kharazmi, A.; Schiotz, P.O.; Hoiby, N.; Dasgupta, M. Elastase from polymorphonuclear leucocytes: a regulatory enzyme in immune complex disease (1986), Clin. Exp. Immunol., 64, 597-605.
[Sommerhoff 1991] Sommerhoff, C.P.; Krell, R.D.; Williams, J.L.; Gomes, B.C.; Strimpler, A.M.; Nadel, J.A. Inhibition of human neutrophil elastase by ICI 200,355 (1991), Eur. J. Pharmacol., 193, 153-158.
[Jones 2002] Jones, A.; Elphick, H.; Pettitt, E.; Everard, M.L.; Evans, G.S. Colistin stimulates the activity of neutrophil elastase and Pseudomonas aeruginosa elastase (2002), Eur. Respir. J., 19, 1136-1141.
[Tralau 2004] Tralau, T.; Meyer-Hoffert, U.; Schroeder, J.M.; Wiedow, O. Human leukocyte elastase and cathepsin G are specific inhibitors of C5a-dependent neutrophil enzyme release and chemotaxis (2004), Exp. Dermatol., 13, 316-325.
[Poncz 1988] Poncz, L.; Jentoft, N.; Ho, M.C.; Dearborn, D.G. Kinetics of proteolysis of hog gastric mucin by human neutrophil elastase and by Pseudomonas aeruginosa elastase (1988), Infect. Immun., 56, 703-704.
[Potempa 1988] Potempa, J.; Dubin, A.; Watorek, W.; Travis, J. An elastase inhibitor from equine leukocyte cytosol belongs to the serpin superfamily. Further characterization and amino acid sequence of the reactive center (1988), J. Biol. Chem., 263, 7364-7369.
[Doring 1995] Doring, G.; Frank, F.; Boudier, C.; Herbert, S.; Fleischer, B.; Bellon, G. Cleavage of lymphocyte surface antigens CD2, CD4, and CD8 by polymorphonuclear leukocyte elastase and cathepsin G in patients with cystic fibrosis (1995), J. Immunol., 154, 4842-4850.
[Uejima 1993] Uejima, Y.; Kokubo, M.; Oshida, J.; Kawabata, H.; Kato, Y.; Fujii, K. 5-Methyl-4H-3,1-benzoxazin-4-one derivatives: specific inhibitors of human leukocyte elastase (1993), J. Pharmacol. Exp. Ther., 265, 516-523.
[Rees 1997] Rees, D.D.; Brain, J.D.; Wohl, M.E.; Humes, J.L.; Mumford, R.A. Inhibition of neutrophil elastase in CF sputum by L-658,758 (1997), J. Pharmacol. Exp. Ther., 283, 1201-1206.
[Shao 2005] Shao, M.X.; Nadel, J.A. Neutrophil elastase induces MUC5AC mucin production in human airway epithelial cells via a cascade involving protein kinase C, reactive oxygen species, and TNF-alpha-converting enzyme (2005), J. Immunol., 175, 4009-4016.
[Meyer-Hoffert 2004] Meyer-Hoffert, U.; Wingertszahn, J.; Wiedow, O. Human leukocyte elastase induces keratinocyte proliferation by epidermal growth factor receptor activation (2004), J. Invest. Dermatol., 123, 338-345.
[Maffia 2007] Maffia, P.C.; Zittermann, S.E.; Scimone, M.L.; Tateosian, N.; Amiano, N.; Guerrieri, D.; Lutzky, V.; Rosso, D.; Romeo, H.E.; Garcia, V.E.; Issekutz, A.C.; Chuluyan, H.E. Neutrophil elastase converts human immature dendritic cells into transforming growth factor-beta1-secreting cells and reduces allostimulatory ability (2007), Am. J. Pathol., 171, 928-937.
[Roghanian 2006] Roghanian, A.; Drost, E.M.; MacNee, W.; Howie, S.E.; Sallenave, J.M. Inflammatory lung secretions inhibit dendritic cell maturation and function via neutrophil elastase (2006), Am. J. Respir. Crit. Care Med., 174, 1189-1198.
[Rescher 2006] Rescher, U.; Goebeler, V.; Wilbers, A.; Gerke, V. Proteolytic cleavage of annexin 1 by human leukocyte elastase (2006), Biochim. Biophys. Acta, 1763, 1320-1324.
[Lombard 2006] Lombard, C.; Arzel, L.; Bouchu, D.; Wallach, J.; Saulnier, J. Human leukocyte elastase hydrolysis of peptides derived from human elastin exon 24 (2006), Biochimie, 88, 1915-1921.
[Schietroma 2007] Schietroma, M.; Carlei, F.; Cappelli, S.; Pescosolido, A.; Lygidakis, N.J.; Amicucci, G. Effects of cholecystectomy (laparoscopic versus open) on PMN-elastase (2007), Hepatogastroenterology, 54, 342-345.
[Thusberg 2006] Thusberg, J.; Vihinen, M. Bioinformatic analysis of protein structure-function relationships: case study of leukocyte elastase (ELA2) missense mutations (2006), Hum. Mutat., 27, 1230-1243.
[Sonawane 2006] Sonawane, A.; Jyot, J.; During, R.; Ramphal, R. Neutrophil elastase an innate immunity effector molecule represses flagellin transcription in Pseudomonas aeruginosa (2006), Infect. Immun., 74, 6682 - 6689.
[Padron-Barthe 2008] Padron-Barthe, L.; Courta, J.; Lepretre, C.; Nagbou, A.; Torriglia, A. Leukocyte Elastase Inhibitor, the precursor of L-DNase II, inhibits apoptosis by interfering with caspase-8 activation (2008), Biochim. Biophys. Acta, 1783, 1755-1766.
[Kaellquist 2008] Kaellquist, L.; Hansson, M.; Persson, A.M.; Janssen, H.; Calafat, J.; Tapper, H.; Olsson, I. The tetraspanin CD63 is involved in granule targeting of neutrophil elastase (2008), Blood, 112, 3444-3454.
[Mehner 2008] Mehner, C.; Mueller, D.; Kehraus, S.; Hautmann, S.; Guetschow, M.; Koenig, G.M. New peptolides from the cyanobacterium Nostoc insulare as selective and potent inhibitors of human leukocyte elastase (2008), ChemBioChem, 9, 2692-2703.
[Kelly 2008] Kelly, E.; Greene, C.M.; McElvaney, N.G. Targeting neutrophil elastase in cystic fibrosis (2008), Expert Opin. Ther. Targets, 12, 145-157.
[Henriksen 2008] Henriksen, P.A.; Sallenave, J.M. Human neutrophil elastase: mediator and therapeutic target in atherosclerosis (2008), Int. J. Biochem. Cell Biol., 40, 1095-1100.
[Roghanian 2008] Roghanian, A.; Sallenave, J.M. Neutrophil elastase (NE) and NE inhibitors: canonical and noncanonical functions in lung chronic inflammatory diseases (cystic fibrosis and chronic obstructive pulmonary disease) (2008), J. Aerosol Med. Pulm. Drug Deliv., 21, 125-144.
[Guyot 2008] Guyot, N.; Butler, M.W.; McNally, P.; Weldon, S.; Greene, C.M.; Levine, R.L.; ONeill, S.J.; Taggart, C.C.; McElvaney, N.G. Elafin, an elastase-specific inhibitor, is cleaved by its cognate enzyme neutrophil elastase in sputum from individuals with cystic fibrosis (2008), J. Biol. Chem., 283, 32377-32385.
[Averhoff 2008] Averhoff, P.; Kolbe, M.; Zychlinsky, A.; Weinrauch, Y. Single residue determines the specificity of neutrophil elastase for Shigella virulence factors (2008), J. Mol. Biol., 377, 1053-1066.
[Ujiie 2008] Ujiie, Y.; Shimada, A.; Komatsu, K.; Gomi, K.; Oida, S.; Arai, T.; Fukae, M. Degradation of noncollagenous components by neutrophil elastase reduces the mechanical strength of rat periodontal ligament (2008), J. Periodont. Res., 43, 22-31.
[Matsuoka 2008] Matsuoka, T.; Jin, E.; Tachihara, A.; Ghazizadeh, M.; Nakajima, A.; Yoshino, S.; Katayama, Y.; Kawanami, O. Induction of pulmonary thromboembolism by neutrophil elastase in collagen-induced arthritis mice and effect of recombinant human soluble thrombomodulin (2008), Pathobiology, 75, 295-305.
[Sullivan 2008] Sullivan, A.L.; Dafforn, T.; Hiemstra, P.S.; Stockley, R.A. Neutrophil elastase reduces secretion of secretory leukoproteinase inhibitor (SLPI) by lung epithelial cells: role of charge of the proteinase-inhibitor complex (2008), Respir. Res., 9, 60.
[Suzuki 2009] Suzuki, T.; Yamashita, C.; Zemans, R.L.; Briones, N.; Van Linden, A.; Downey, G.P. Leukocyte elastase induces lung epithelial apoptosis via a PAR-1-, NF-kappaB-, and p53-dependent pathway (2009), Am. J. Respir. Cell Mol. Biol., 41, 742-755.
[Lepretre 2009b] Lepretre, C.; Sidoli, G.; Scovassi, A.I.; Torriglia, A. Leukocyte elastase inhibitor: a new regulator of PARP-1 (2009), Ann. N. Y. Acad. Sci., 1171, 25-31.
[Ewen 2010] Ewen, D.; Clarke, S.L.; Smith, J.R.; Berger, C.; Salmon, G.; Trevethick, M.; Shute, J.K. The role of protease-activated receptors PAR-1 and PAR-2 in the repair of 16HBE 14o(-) epithelial cell monolayers in vitro (2010), Clin. Exp. Allergy, 40, 435-449.
[Duvoix 2010] Duvoix, A.; Mackay, R.M.; Henderson, N.; McGreal, E.; Postle, A.; Reid, K.; Clark, H. Physiological concentration of calcium inhibits elastase-induced cleavage of a functional recombinant fragment of surfactant protein D (2010), Immunobiology, 216, 72-79.
[Ho 2009] Ho, S.C.; Lee, K.Y.; Chan, Y.F.; Kuo, L.W.; Ito, K.; Adcock, I.M.; Chen, B.C.; Sheu, J.R.; Lin, C.H.; Kuo, H.P. Neutrophil elastase represses IL-8/CXCL8 synthesis in human airway smooth muscle cells through induction of NF-kappa B repressing factor (2009), J. Immunol., 183, 411-420.
[Weldon 2009] Weldon, S.; McNally, P.; McElvaney, N.G.; Elborn, J.S.; McAuley, D.F.; Wartelle, J.; Belaaouaj, A.; Levine, R.L.; Taggart, C.C. Decreased levels of secretory leucoprotease inhibitor in the Pseudomonas-infected cystic fibrosis lung are due to neutrophil elastase degradation (2009), J. Immunol., 183, 8148-8156.
[Piper 2010] Piper, M.G.; Massullo, P.R.; Loveland, M.; Druhan, L.J.; Kindwall-Keller, T.L.; Ai, J.; Copelan, A.; Avalos, B.R. Neutrophil elastase downmodulates native G-CSFR expression and granulocyte-macrophage colony formation (2010), J. Inflamm., 7, 5.
[Braun 2010] Braun, B.C.; Meyer, H.A.; Reetz, A.; Fuhrmann, U.; Koehrle, J. Effect of mutations of the human serpin protein corticosteroid-binding globulin on cortisol-binding, thermal and protease sensitivity (2010), J. Steroid Biochem. Mol. Biol., 120, 30-37.
[Salipante 2009] Salipante, S.J.; Rojas, M.E.; Korkmaz, B.; Duan, Z.; Wechsler, J.; Benson, K.F.; Person, R.E.; Grimes, H.L.; Horwitz, M.S. Contributions to neutropenia from PFAAP5 (N4BP2L2), a novel protein mediating transcriptional repressor cooperation between Gfi1 and neutrophil elastase (2009), Mol. Cell. Biol., 29, 4394-4405.
[Dou 2010] Dou, D.; He, G.; Kuang, R.; Fu, Q.; Venkataraman, R.; Groutas, W.C. Effects of structure on inhibitory activity in a series of mechanism-based inhibitors of human neutrophil elastase (2010), Bioorg. Med. Chem., 18, 6646-6650.
[Ramachandran 2011] Ramachandran, R.; Mihara, K.; Chung, H.; Renaux, B.; Lau, C.S.; Muruve, D.A.; DeFea, K.A.; Bouvier, M.; Hollenberg, M.D. Neutrophil elastase acts as a biased agonist for proteinase-activated receptor-2 (PAR2) (2011), J. Biol. Chem., 286, 24638-24648.
[Papayannopoulos 2010] Papayannopoulos, V.; Metzler, K.D.; Hakkim, A.; Zychlinsky, A. Neutrophil elastase and myeloperoxidase regulate the formation of neutrophil extracellular traps (2010), J. Cell Biol., 191, 677-691.
[Estacio 2011] Estacio, S.G.; Moreira, R.; Guedes, R.C. Characterizing the dynamics and ligand-specific interactions in the human leukocyte elastase through molecular dynamics simulations (2011), J. Chem. Inf. Model., 51, 1690-1702.
[Nogami 2011] Nogami, K.; Ogiwara, K.; Matsumoto, T.; Nishiya, K.; Takeyama, M.; Shima, M. Mechanisms of human neutrophil elastase-catalysed inactivation of factor VIII(a) (2011), Thromb. Haemost., 105, 968-980.
[Madoiwa 2011] Madoiwa, S.; Tanaka, H.; Nagahama, Y.; Dokai, M.; Kashiwakura, Y.; Ishiwata, A.; Sakata, A.; Yasumoto, A.; Ohmori, T.; Mimuro, J.; Sakata, Y. Degradation of cross-linked fibrin by leukocyte elastase as alternative pathway for plasmin-mediated fibrinolysis in sepsis-induced disseminated intravascular coagulation (2011), Thromb. Res., 127, 349-355.
[Ungurs 2014] Ungurs, M.J.; Sinden, N.J.; Stockley, R.A. Progranulin is a substrate for neutrophil-elastase and proteinase-3 in the airway and its concentration correlates with mediators of airway inflammation in COPD (2014), Am. J. Physiol. Lung Cell Mol. Physiol., 306, L80-L87.
[Popow-Stellmaszyk 2013] Popow-Stellmaszyk, J.; Wysocka, M.; Lesner, A.; Korkmaz, B.; Rolka, K. A new proteinase 3 substrate with improved selectivity over human neutrophil elastase (2013), Anal. Biochem., 442, 75-82.
[Lee 2013] Lee, H.H.; Sung, M.H. The neutrophil elastase mutant affects viability and differentiation of the human monocytic THP-1 cell (2013), Cell Biochem. Funct., 31, 305-311.
[Schmelzer 2012] Schmelzer, C.E.; Jung, M.C.; Wohlrab, J.; Neubert, R.H.; Heinz, A. Does human leukocyte elastase degrade intact skin elastin? (2012), FEBS J., 279, 4191-4200.
[Lee 2012] Lee, I.; Bae, K.; Kuk Yoo, J.; Ryoo, I.; Kim, B.; Seog Ahn, J.; Yoo, I. Inhibition of human neutrophil elastase by ergosterol derivatives from the mycelium of Phellinus linteus (2012), J. Antibiot., 65, 437-440.
[Gregory 2015] Gregory, A.D.; Kliment, C.R.; Metz, H.E.; Kim, K.H.; Kargl, J.; Agostini, B.A.; Crum, L.T.; Oczypok, E.A.; Oury, T.A.; Houghton, A.M. Neutrophil elastase promotes myofibroblast differentiation in lung fibrosis (2015), J. Leukoc. Biol., 98, 143-152.
[Pivetta 2014] Pivetta, E.; Danussi, C.; Wassermann, B.; Modica, T.M.; Del Bel Belluz, L.; Canzonieri, V.; Colombatti, A.; Spessotto, P. Neutrophil elastase-dependent cleavage compromises the tumor suppressor role of EMILIN1 (2014), Matrix Biol., 34, 22-32.
[Huang 2015] Huang, G.; Feng, L.; Liu, B.; He, Y.; Li, Y.; Chen, Y. Synthesis and biological evaluation of nigranoic acid esters as novel human neutrophil elastase inhibitors (2015), Nat. Prod. Res., 29, 1650-1656.
[Avlonitis 2013] Avlonitis, N.; Debunne, M.; Aslam, T.; McDonald, N.; Haslett, C.; Dhaliwal, K.; Bradley, M. Highly specific, multi-branched fluorescent reporters for analysis of human neutrophil elastase (2013), Org. Biomol. Chem., 11, 4414-4418.
[Feng 2013] Feng, L.; Liu, X.; Zhu, W.; Guo, F.; Wu, Y.; Wang, R.; Chen, K.; Huang, C.; Li, Y. Inhibition of human neutrophil elastase by pentacyclic triterpenes (2013), PLoS ONE, 8, e82794.
[Novovic 2013] Novovic, S.; Andersen, A.M.; Nord, M.; Astrand, M.; Ottosson, T.; Jorgensen, L.N.; Hansen, M.B. Activity of neutrophil elastase reflects the progression of acute pancreatitis (2013), Scand. J. Clin. Lab. Invest., 73, 485-493.
[Fu 2018] Fu, Z.; Thorpe, M.; Akula, S.; Chahal, G.; Hellman, L.T. Extended cleavage specificity of human neutrophil elastase, human proteinase 3, and their distant ortholog clawed frog PR3 - three elastases with similar primary but different extended specificities and stability (2018), Front. Immunol., 9, 2387 .
[Tan 2016] Tan, X.F.; Kim, D.W.; Song, Y.H.; Kim, J.Y.; Yuk, H.J.; Wang, Y.; Curtis-Long, M.J.; Park, K.H. Human neutrophil elastase inhibitory potential of flavonoids from Campylotropis hirtella and their kinetics (2016), J. Enzyme Inhib. Med. Chem., 31, 16-22 .
[Yang 2016] Yang, R.; Zhong, L.; Yang, X.Q.; Jiang, K.L.; Li, L.; Song, H.; Liu, B.Z. Neutrophil elastase enhances the proliferation and decreases apoptosis of leukemia cells via activation of PI3K/Akt signaling (2016), Mol. Med. Rep., 13, 4175-4182 .
[Macleod 2016] Macleod, T.; Doble, R.; McGonagle, D.; Wasson, C.W.; Alase, A.; Stacey, M.; Wittmann, M. Neutrophil elastase-mediated proteolysis activates the anti-inflammatory cytokine IL-36 receptor antagonist (2016), Sci. Rep., 6, 24880 .